# 4-Hydroxy-5-phenyltetrahydro-1,3-oxazin-2-one
KEGG compound C16595

Properties:
- Formula: C10H11NO3
- Exact mass: 193.0739
- Mol weight: 193.20

Reactions:
- 3-Carbamoyl-2-phenylpropionaldehyde <=> 4-Hydroxy-5-phenyltetrahydro-1,3-oxazin-2-one (R08309)
- 4-Hydroxy-5-phenyltetrahydro-1,3-oxazin-2-one + NAD+ <=> 5-Phenyl-1,3-oxazinane-2,4-dione + NADH + H+ (R08310, EC 1.1.1.1)

Pathways:
- Drug metabolism - cytochrome P450 (map00982)

Cross-references:
- PubChem: 51090922
- ChEBI: 80593
- J-GLOBAL: J1.018.553J
